Drug: Bunazosin (INN)
KEGG drug D07550

## Properties
  Formula: C19H27N5O3
  Exact mass: 373.2114
  Mol weight: 373.45

## Efficacy
  Antihypertensive, alpha1-Adrenergic receptor antagonist

## Targets
  ADRA1

## Pathways of the targets
  Calcium signaling pathway (hsa04020)
  Neuroactive ligand-receptor interaction (hsa04080)
  Vascular smooth muscle contraction (hsa04270)
  Salivary secretion (hsa04970)

## Class
  Cardiovascular agent
  DG01466  Adrenergic receptor antagonist
  DG01465  alpha-Adrenergic receptor antagonist
  DG01457  alpha1-Adrenergic receptor antagonist
  DG03231  Antihypertensive
  Ophthalmic agent
  DG03201  Intraocular pressure lowering agent

## Classification
  Drug groups > Cardiovascular agent > DG01466  Adrenergic receptor antagonist > DG01465  alpha-Adrenergic receptor antagonist > DG01457  alpha1-Adrenergic receptor antagonist > DG01316  Bunazosin
  Drug groups > Cardiovascular agent > DG03231  Antihypertensive > DG01316  Bunazosin
  Drug groups > Ophthalmic agent > DG03201  Intraocular pressure lowering agent > DG01316  Bunazosin
  Target-based classification of drugs > G Protein-coupled receptors > Rhodopsin family > Adrenaline > ADRA1

## Comment
  Prazosin derivative
  Chemical structure group: DG01316
  Product (DG01316): D01887<JP>

## Cross-references
  CAS: 80755-51-7
  PubChem: 51091872
  LigandBox: D07550
  J-GLOBAL: J32.851K
